Left side:
- hexacosanoate [cerotate]: CHEBI:31013; formula C26H51O2, charge -1; SMILES CCCCCCCCCCCCCCCCCCCCCCCCCC(=O)[O-]
- reduced [NADPH--hemoprotein reductase]: GENERIC:11964; reactive part FMNH2 (CHEBI:57618)
- O2 [dioxygen]: CHEBI:15379; formula O2, charge 0; SMILES O=O
Right side:
- 26-hydroxyhexacosanoate: CHEBI:76305; formula C26H51O3, charge -1; SMILES O=C([O-])CCCCCCCCCCCCCCCCCCCCCCCCCO
- oxidized [NADPH--hemoprotein reductase]: GENERIC:11965; reactive part FMN (CHEBI:58210)
- H2O [water]: CHEBI:15377; formula H2O, charge 0; SMILES O
- H(+) [hydron]: CHEBI:15378; formula H, charge 1; SMILES [H+]
Reaction SMILES (left to right): CCCCCCCCCCCCCCCCCCCCCCCCCC(=O)[O-].CC1=C(C)C=C2C(=C1)NC1=C(NC(=O)NC1=O)N2C[C@H](O)[C@H](O)[C@H](O)COP(=O)([O-])[O-].O=O>>O=C([O-])CCCCCCCCCCCCCCCCCCCCCCCCCO.CC1=C(C)C=C2C(=C1)/N=C1/C(=O)[N-]C(=O)N=C1N2C[C@H](O)[C@H](O)[C@H](O)COP(=O)([O-])[O-].[H]O[H].[H+]
Status: approved, chemically balanced.

Enzymes curated in Swiss-Prot (2 proteins, 1 organisms):
- Homo sapiens (Human): CYP4F2, Cytochrome P450 4F2 (P78329; physiological direction left-to-right; experimental; PMID:16547005); CYP4F3, Cytochrome P450 4F3 (Q08477; physiological direction left-to-right; experimental; PMID:16547005)

Literature: PMID:16547005

These participants make up RHEA:40083: hexacosanoate + reduced [NADPH--hemoprotein reductase] + O2 = 26-hydroxyhexacosanoate + oxidized [NADPH--hemoprotein reductase] + H2O + H(+)
Gene Ontology function: GO:0140692 very long-chain fatty acid omega-hydroxylase activity
Specific form of: an omega-methyl-very-long-chain fatty acid + reduced [NADPH--hemoprotein reductase] + O2 = an omega-hydroxy-very-long-chain fatty acid + oxidized [NADPH--hemoprotein reductase] + H2O + H(+) (RHEA:67952)
